MNXR186567: reaction in the MetaNetX namespace

Reaction: GDP + an H type 3 histo-blood group antigen = GDP-beta-L-fucose + beta-D-Galactosyl-1,3-N-acetyl-D-galactosaminyl-R
Not balanced or not checked.
Compounds:
- GDP (MNXM1103285; chebi:58189), C10H12N5O11P2, charge -3, SMILES NC1=NC2=C(N=CN2[C@@H]2O[C@H](COP(=O)([O-])OP(=O)([O-])[O-])[C@@H](O)[C@H]2O)C(=O)N1
- an H type 3 histo-blood group antigen (MNXM167015; metacycM:Type-3-H-Antigen), C20H34NO15*, charge 0, SMILES [*]O[C@H]1O[C@H](CO)[C@H](O)[C@H](O[C@@H]2O[C@H](CO)[C@H](O)[C@H](O)[C@H]2O[C@@H]2O[C@@H](C)[C@@H](O)[C@@H](O)[C@@H]2O)[C@H]1NC(C)=O
- GDP-beta-L-fucose (MNXM1364176; chebi:57273), C16H23N5O15P2, charge -2, SMILES C[C@@H]1O[C@H](OP(=O)([O-])OP(=O)([O-])OC[C@H]2O[C@@H](N3C=NC4=C3N=C(N)NC4=O)[C@H](O)[C@@H]2O)[C@@H](O)[C@H](O)[C@@H]1O
- beta-D-Galactosyl-1,3-N-acetyl-D-galactosaminyl-R (MNXM730674; seedM:cpd12605), C14H24NO11*, charge 0, SMILES [*]O[C@H]1O[C@H](CO)[C@H](O)[C@H](O[C@@H]2O[C@H](CO)[C@H](O)[C@H](O)[C@H]2O)[C@H]1NC(C)=O

The same reaction in each source database:
- ModelSEED rxn45896: beta-D-Galactosyl-1,3-N-acetyl-D-galactosaminyl-R + GDP-beta-L-fucose = GDP + Type-3-H-Antigen
